A biochemical reaction

Equation:
L-Formylkynurenine + H2O <=> Formylanthranilate + L-Alanine

Compounds:
H2O (C00001, H2O)
L-Alanine (C00041, C3H7NO2)
L-Formylkynurenine (C02700, C11H12N2O4)
Formylanthranilate (C05653, C8H7NO3)

Substrate-product pairs:
L-Alanine / L-Formylkynurenine (RC00284)
L-Formylkynurenine / Formylanthranilate (RC00415)

Pathways:
Tryptophan metabolism (map00380)
Metabolic pathways (map01100)

This reaction is formylkynurenine hydrolase.
KEGG reaction R03936

Enzymes:
kynureninase (EC 3.7.1.3)

Orthologs:
kynureninase (KYNU, kynU, K01556): human KYNU; budding yeast BNA5
